Pathway figure: Potential signaling mechanisms, cascades, and cellular effects of growth hormone-releasing hormone (GHRH), GHRH agonists, and GHRH antagonists in pituitary and extrapituitary tissues
Paper: Therapeutic potential of growth hormone-releasing hormone analogues in cardiovascular and cerebrovascular diseases: mechanisms and preclinical evidence. Hao-Lin Ren, et al. Front Pharmacol. 2026 May 28;17(NA). PMC13253728, F1
Automatic matches of the figure's words to Homo sapiens gene names (unchecked): GHRH, IGF1, GHRHR, BDNF, KEAP1, STAT3

Caption: Schematic representation of the potential signaling mechanisms, cascades, and cellular effects of growth hormone-releasing hormone (GHRH), GHRH agonists, and GHRH antagonists in pituitary and extrapituitary tissues. In the anterior pituitary, GHRH binds to the GHRH receptor (GHRHR), a G protein-coupled receptor primarily coupled to Gαs. This interaction stimulates adenylate cyclase, leading the activation of the cyclic adenosine monophosphate (cAMP)/protein kinase A (PKA)/cAMP response element-binding protein (CREB) signaling pathway, which ultimately promotes GH synthesis and secretion. GH, in turn, induces the synthesis and release of insulin-like growth factor 1 (IGF-1) in the liver, forming the GHRH/GH/IGF-1 endocrine axis. Both GH and IGF-1 play critical roles in promoting cell proliferation and organ development. GHRHR and its splice variant, SV1, are widely expressed in extrapituitary tissues. Activation of GHRHR by GHRH or GHRH agonists triggers a cascade of extrapituitary biological effects, including enhanced cell proliferation, neurogenesis, and angiogenesis, as well as inhibition of apoptosis, oxidative stress, and inflammation. These effects are mediated through key signaling pathways such as mitogen-activated protein kinase (MAPK)/extracellular signal-regulated kinase 1/2 (ERK1/2), phosphatidylinositol 3-kinase (PI3K)/Akt, and Keap1/Nrf2. Conversely, blockade of GHRHR by GHRH antagonists produces opposing effects
